Sophora subprostrata root (Non-JPS)
KEGG drug D09296
Also called: Sophorae subprostratae radix

Properties:
  Source: Sophora subprostrata, Sophora
  Component: Matrine, Oxymatrine, Caulophylline, Anagyrine, Sophoranone, Soporanchromene, Sophoradin, Sophoradochromene, Pterocarpine, l-Trifolirhizin, Maackiain

Efficacy:
  Anti-inflammatory

Classification:
  Therapeutic category of drugs in Japan > 5  Crude drugs and Chinese medicine formulations > 51  Crude drugs > 510  Crude drugs > 5100  Crude drugs
  Crude drugs > Dicot plants: rosids > Fabaceae (pea family)
  Drugs listed in the Japanese Pharmacopoeia > Crude drugs (non-JPS)

Comment:
  Fabaceae (pea family) Sophora subprostrata root and rhizome; Standards for non-pharmacopoeial crude drugs
  Therapeutic category: 5100
  Product: D09296<JP>

Cross-references:
  PubChem: 96025976
